FAD (Saccharomyces cerevisiae): relations recorded in KEGG
These relations were computed from reaction records, so a cited paper may support only one of the underlying steps.

FAD is produced from dihydroxyacetone phosphate.
FAD is used to produce dihydroxyacetone phosphate [PMID 7821823, 8163052, 8687421].
FAD reacts with sn-glycerol 3-phosphate [PMID 7821823, 8163052, 8687421].